Ortholog: replication factor A2
KEGG ortholog K10739
Symbol: RFA2, RPA2

Pathways
DNA replication (map03030)
Nucleotide excision repair (map03420)
Mismatch repair (map03430)
Homologous recombination (map03440)
Fanconi anemia pathway (map03460)

Functional classification
KEGG Orthology (KO) > Brite Hierarchies > Protein families: genetic information processing > DNA replication proteins
KEGG Orthology (KO) > Brite Hierarchies > Protein families: genetic information processing > DNA repair and recombination proteins
DNA replication proteins > Eukaryotic type > DNA Replication Elongation Factors > RPA (replication protein A)
DNA repair and recombination proteins > Eukaryotic type > SSBR (single strand breaks repair) > NER (nucleotide excision repair) > RPA (replication factor A)
DNA repair and recombination proteins > Eukaryotic type > SSBR (single strand breaks repair) > MMR (mismatch excision repair) > RPA (replication factor A)
DNA repair and recombination proteins > Eukaryotic type > DSBR (double strand breaks repair) > HR (homologous recombination) > RPA (replication factor A)

Genes in model organisms
Homo sapiens (human): RPA2
Mus musculus (house mouse): Rpa2
Drosophila melanogaster (fruit fly): RPA2
Caenorhabditis elegans (nematode): rpa-4, rpa-2
Saccharomyces cerevisiae (budding yeast): RFA2
Arabidopsis thaliana (thale cress): RPA2, RPA32B
Rattus norvegicus (rat): Rpa2
Danio rerio (zebrafish): rpa2
Schizosaccharomyces pombe (fission yeast): ssb2
Oryza sativa japonica (Japanese rice): OsRPA32-2, OsJ_08977

References
Zou Y et al. Functions of human replication protein A (RPA): from DNA replication to DNA damage and stress responses. J Cell Physiol 208:267-73 (2006) doi:10.1002/jcp.20622
Lee DH et al. A PP4 phosphatase complex dephosphorylates RPA2 to facilitate DNA repair via homologous recombination. Nat Struct Mol Biol 17:365-72 (2010) doi:10.1038/nsmb.1769
